# FTS-Vps18 complex

Organism: Homo sapiens
Source: CORUM
Cell line: human embryonic kidney 293T cells
Purification: anti tag coimmunoprecipitation
Reference: PMID 18799622

FTS and Hook proteins associate with class B and class C components of the HOPS complex.

Subunits (2):
- AKTIP (AKT interacting protein): AKT-interacting protein
- VPS18 (VPS18 core subunit of CORVET and HOPS complexes): Vacuolar protein sorting-associated protein 18 homolog

Functions: endosomal transport
